Protein: NTRK3 (neurotrophic receptor tyrosine kinase 3)
Species: Homo sapiens
Database: PhosphoSitePlus regulatory sites
Protein type: EC 2.7.10.1; KINASE; Kinase, protein; Membrane protein, integral; Protein kinase, TK; Protein kinase, tyrosine (receptor)
UniProt: Q16288

Modified sites with a known effect (4):
- Y516 phosphorylation: PVIENPQyFRQGHNC | process: cell growth, altered | PMID 11877382
- Y705 phosphorylation: FGMSRDVySTDYYRL | domain PK_Tyr_Ser-Thr | process: carcinogenesis, induced; cell growth, induced; signaling pathway regulation | PMID 10702799
- Y709 phosphorylation: RDVYSTDyYRLFNPS | domain PK_Tyr_Ser-Thr | process: carcinogenesis, induced; signaling pathway regulation | PMID 10702799
- Y710 phosphorylation: DVYSTDYyRLFNPSG | domain PK_Tyr_Ser-Thr | process: carcinogenesis, induced; signaling pathway regulation | PMID 10702799
